Biosynthesis of gentamicin in Micromonospora echinospora

Organism: Micromonospora echinospora (NCBI taxon 1877)
Biosynthetic class: saccharide
Locus: AJ628149.4
Annotation: completeness unknown, quality questionable.

Compounds
gentamicin: C18H36N4O10, 468.2431 Da; SMILES CN[C@H]1[C@@H](O)CO[C@H](O[C@H]2[C@H](N)C[C@H](N)[C@@H](O[C@H]3O[C@H](CN)[C@@H](O)[C@H](O)[C@H]3O)[C@@H]2O)[C@@H]1O; bioactivity: antibacterial; database ids npatlas:NPA09026, pubchem:72396

Genes, in cluster order
CAG38674.1 (357 aa, + strand): putative DNA polymerase beta chain
CAG38675.1 (324 aa, - strand): putative integral membrane protein. predicted role: transport
CAG38676.1 (157 aa, + strand): hypothetical protein
CAG38677.1 (556 aa, + strand): hypothetical protein
CAG38678.1 (339 aa, - strand): putative plus agglutinin
CAG38679.1 (192 aa, - strand): hypothetical protein
CAG38680.1 (200 aa, - strand): putative esterase
CAG38681.1 (568 aa, + strand): hypothetical protein
CAG38682.1 (208 aa, - strand): hypothetical protein. predicted role: biosynthetic, additional; domains 2-Hacid_dh_C
CAF31421.1 (179 aa, + strand): hypothetical protein
CAF31422.1 (359 aa, + strand): putative Trp-tRNA ligase
genO (CAF31423.1; 385 aa, + strand): queuine /archaeosine tRNA-ribosyltransferase
gmrB (CAF31424.1; 272 aa, + strand): putative ribosomal methyltransferase. predicted role: resistance
genB1 (CAF31425.1; 417 aa, - strand): gentamicin (hexosaminyl-6-) aminotransferase I. predicted role: biosynthetic, additional; domain order Aminotran_3
genQ (CAF31426.2; 507 aa, - strand): gentamicin hexosamiyl-6'-dehydrogenase
genD3 (CAF31427.1; 269 aa, - strand): putative gentamicin oxidoreductase. predicted role: biosynthetic, additional; domain order PKS_KR
genM1 (CAF31428.1; 415 aa, - strand): putative (N-acetyl-)hexosaminyltransferase. predicted role: biosynthetic, additional; domains Glycos_transf_1
gmrA (CAF31429.1; 274 aa, - strand): putative ribosomal methyltransferase. predicted role: resistance
genS1 (CAF31430.1; 420 aa, + strand): putative L-glutamine:ketocyclitol aminotransferase. predicted role: biosynthetic; domain order Aminotran_1_2
genC (CAF31431.1; 397 aa, + strand): 2-deoxy-scyllo-inosose synthase. predicted role: biosynthetic; domains DOIS, DHQ_synthase
genD2 (CAF31432.1; 341 aa, + strand): putative gentamicin oxidoreductase. predicted role: biosynthetic, additional
genM2 (CAF31433.1; 390 aa, + strand): putatative gentamicin glycosyltransferase II. predicted role: biosynthetic, additional; domains Glycos_transf_1
genD1 (CAF31434.1; 659 aa, + strand): putative gentamicin oxidoreductase. predicted role: other
genS2 (CAF31435.1; 418 aa, + strand): putative gentamicin aminotransferase II. predicted role: biosynthetic; domain order Aminotran_1_2
genW (CAF31436.2; 123 aa, + strand): putative gentamicin production protein
genB4 (CAF31437.2; 445 aa, - strand): putative gentamicin aminotransferase IV. predicted role: biosynthetic, additional; domain order Aminotran_3
genP (CAF31438.1; 268 aa, - strand): biosynthetic aminoglycoside 3'-phosphotransferase. predicted role: other; domains APH
genB3 (CAF31439.1; 490 aa, - strand): putative gentamicin aminotransferase III. predicted role: biosynthetic, additional; domain order Aminotran_3
genK (CAF31440.1; 638 aa, - strand): putative gentamicin C-methyltransferase. predicted role: biosynthetic, additional; domains PF04055
genB2 (CAF31441.1; 414 aa, + strand): putative gentamicin aminotransferase II. predicted role: biosynthetic, additional; domain order Aminotran_3
genX (CAF31442.1; 170 aa, - strand): putative gentamicin production protein
genU (CAF31443.1; 311 aa, - strand): putative gentamicin production protein. predicted role: other
genV (CAF31444.1; 468 aa, - strand): putative gentamicin exporter. predicted role: transport
genE (CAF31445.1; 340 aa, - strand): putative aminocyclitol 1-dehydrogenase. predicted role: biosynthetic; domains ADSI-DH, ADH_N, ADH_zinc_N
genY (CAF31446.1; 504 aa, + strand): putative kation antiporter. predicted role: transport
genA (CAF31447.1; 245 aa, + strand): putative gentamicin production protein. predicted role: biosynthetic, additional; domains Asn_synthase
genF (CAF31448.1; 215 aa, + strand): putative gentamicin production protein
genG (CAF31449.1; 117 aa, + strand): putative gentamicin production protein
genH (CAF31450.1; 1138 aa, - strand): putative gentamicin exporter. predicted role: transport
genI (CAF31451.1; 645 aa, - strand): putative gentamicin exporter
genT (CAF31452.1; 312 aa, - strand): putative gentamicin production protein. predicted role: biosynthetic, additional; domains TP_methylase
genD_ (CAF31453.1; 206 aa, + strand): putative gentamicin production protein. predicted role: biosynthetic, additional; domains PIG-L
genN (CAF31454.1; 321 aa, + strand): putative gentamicin methyltransferase. predicted role: biosynthetic, additional; domains PCMT
CAF31455.1 (167 aa, - strand): hypothetical protein
CAF31456.2 (438 aa, - strand): putative two-component system histidine kinase. predicted role: regulatory
CAF31457.2 (231 aa, - strand): putative two-component system response regulator. predicted role: regulatory
CAH05237.1 (161 aa, + strand): putatative secreted serine protease
CAH05238.1 (386 aa, - strand): DNA polymerase III, epsilon subunit
CAH05239.1 (217 aa, - strand): hypothetical protein
CAH05240.1 (345 aa, + strand): hypothetical protein
CAI05917.1 (155 aa, - strand): hypothetical protein
CAI05918.1 (218 aa, - strand): putative RNA polymerase sigma factor. predicted role: regulatory
CAI05919.1 (430 aa, - strand): putative serine protease, subtilase family. predicted role: biosynthetic, additional; domains Peptidase_S8
CAI05920.1 (882 aa, + strand): hypothetical protein
CAI05921.1 (167 aa, - strand): hypothetical protein
CAI05922.1 (452 aa, + strand): hypothetical protein
CAI05923.1 (126 aa, + strand): putative glycosyltransferase
CAI05924.1 (97 aa, - strand): hypothetical protein
CAI05925.1 (347 aa, - strand): hypothetical protein
CAI05926.1 (375 aa, + strand): putative transcriptional regulator. predicted role: regulatory
CAI05927.1 (60 aa, - strand): putative acetyltransferase
CAI05928.1 (761 aa, + strand): hypothetical protein. predicted role: biosynthetic, additional; domains Lant_dehydr_N
CAI05929.1 (779 aa, + strand): hypothetical protein. predicted role: biosynthetic, additional; domains Lant_dehydr_N
CAI05930.1 (323 aa, + strand): putative ATP-binding protein. predicted role: transport
CAI05931.1 (203 aa, + strand): putative ABC-transporter, permease component

References: PMID 15376556, PMID 19362651